Class: enzyme

Ligands:
1. Approved drug: orlistat (inhibitor, inhibition, selective; pIC50 7.2; human; PMID 14610053)
2. DH376 (inhibitor, inhibition; pIC50 8.9; human; PMID 27992221)
3. DH376 (inhibitor, inhibition; pIC50 8.2; human; PMID 26668358)
4. DO34 (inhibitor, inhibition; pIC50 8.2; human; PMID 26668358)
5. KT-109 (inhibitor, inhibition; pIC50 5.6; human; PMID 23103940)
6. LEI105 (inhibitor, inhibition; pIC50 8.5; human; PMID 26083464)
7. LEI105 (inhibitor, inhibition; pIC50 7.9; human; PMID 26083464)
8. RHC80267 (inhibitor, inhibition, selective; pIC50 4.2; human; PMID 22738638)

Target: diacylglycerol lipase α
Family: 2-Acylglycerol ester turnover; Hydrolases & Lipases
Genes: human DAGLA; mouse Dagla; rat Dagla